GPIHBP1: pathway-derived functional interactions
Reactome functional interaction network. Organism: Homo sapiens.

GPIHBP1 acts on [catalysis] APOA1, APOA2, APOA4, APOB, APOE.
GPIHBP1 acts on and is acted on by [activation, catalysis] APOC2.
GPIHBP1 acts on and is inhibited (-) by [catalysis, inhibition] APOC3.
GPIHBP1 is acted on by [activation] ANGPTL3, ANGPTL4, ANGPTL8, APOA5.
GPIHBP1 is acted on by [catalysis] FURIN, GPLD1, PCSK5, PCSK6.
GPIHBP1 is functionally linked, without direction, to [same complex, shared input] LPL.